EC 4.6.1.18: pancreatic ribonuclease (BRENDA) (part 2 of 9)
Substrates and products in Bos taurus: cyclic 2',3'-nucleoside monophosphate + H2O => 3'-phosphomononucleotides (second step of hydrolysis is irreversible) [Pace 1990, Richards 1971, Blackburn 1982, Anfinsen 1961, Fink 1988, Corbishley 1984, Palmer 1984, Ahmad 1983, Sagar 1983, Lin 1983, Ahmad 1979, Matheson 1979, Leone 1977, Weickmann 1981, Moore 1973, Beintema 1973, Pittz 1971, Gerlsma 1976, Bond 1990, Neumann 1994, Korn 2000, Fujii 2000]; RNA + H2O <=> cyclic 2',3'-nucleoside monophosphate (first step of hydrolysis is reversible) [Pace 1990, Richards 1971, Blackburn 1982, Anfinsen 1961, Fink 1988, Corbishley 1984, Palmer 1984, Ahmad 1983, Sagar 1983, Lin 1983, Ahmad 1979, Matheson 1979, Leone 1977, Weickmann 1981, Moore 1973, Beintema 1973, Pittz 1971, Gerlsma 1976, Bond 1990, Neumann 1994, Korn 2000, Fujii 2000]; CpA + H2O -> adenosine + 3'-CMP [Richards 1971, Bond 1990, Boix 1996, Chatani 2000]; CpG + H2O -> guanosine + 3'-CMP [Richards 1971, Bond 1990]; cyclic 2',3'-cytidine monophosphate + H2O => 3'-CMP [Richards 1971, Beintema 1973]; poly (C) + H2O -> 3'-CMP + 3'-phosphooligonucleotides [Richards 1971, Weickmann 1981, Boix 1996, Fujii 2000, Smith 2003]; UpA + H2O -> adenosine + 3'-UMP [Richards 1971, Bond 1990, Neumann 1994]; UpG + H2O -> guanosine + 3'-UMP [Richards 1971, Bond 1990, Boix 1996]; DNA-RNA hybrids + H2O -> 3'-phosphomononucleotides + 3'-phosphooligonucleotides (in seminal plasma) [Leone 1977]; double-stranded RNA + H2O -> 3'-phosphomononucleotides + 3'-phosphooligonucleotides (in seminal plasma) [Leone 1977]; 2',3'-cyclic UMP + H2O -> uridine 3'-phosphate [Beintema 1973]; UpU + H2O -> 3'-UMP + uridine [Neumann 1994]; cytidine-2',3'-cyclic monophosphate + H2O -> 3'-CMP (hydrolysis reaction) [Kadonosono 2003, Chatani 2000, Tanimizu 2002]; cytidinyl-3',5'-adenosine + H2O -> adenosine + 3'-CMP (CpA, transphosphorylation reaction) [Chatani 2000, Tanimizu 2002]; cytidinyl-3',5'-adenosine + H2O -> adenosine + 3'-CMP (CpA) [Sorrentino 2000, Chatani 2001a]; poly(A)poly(U) + H2O -> ? [Sorrentino 2000, Pouckova 2007, Anissimova 2006]; poly(U) + H2O -> 3'-UMP + 3'-oligonucleotides [Sorrentino 2000]; RNA + H2O -> 3'-phosphomononucleotides + 3'-phosphooligonucleotides (yeast RNA) [Sorrentino 2000]; cytidine-2',3'-cyclic monophosphate + H2O -> 3'-CMP [Chatani 2001a, Fujii 2002]; RNA + H2O -> 3'-phosphomononucleotides + 3'-phosphooligonucleotides (high-molecular-weight yeast RNA) [Safarian 2000]; 2',3'-cCMP + H2O -> 3'-CMP [Ghosh 2004]; tRNA + H2O -> 3'-phosphomononucleotides + 3'-phosphooligonucleotides [Ghosh 2004]
Substrates and products in Bos taurus: poly(A) + H2O -> 3'-AMP + 3'-oligonucleotides [Libonati 2004]; RNA + H2O -> 3'-phosphomononucleotides + 3'-phosphooligonucleotides (activity against double-stranded RNA and the antitumour action increase with the size of the oligomer) [Libonati 2004]; 2',3'-cCMP + H2O -> ? [Maiti 2006, Debnath 2010, Samanta 2011]; poly(C) + H2O -> 3'-CMP + 3'-phosphooligonucleotides [Yakovlev 2007]; poly(I)poly(C) + H2O -> ? [Yakovlev 2007]; RNA + H2O -> 3'-phosphomononucleotides + 3'-phosphooligonucleotides (studies on radical scavenging activities of the ribonuclease inhibitor CPRI, a scavenger of pancreatic-type ribonucleases) [Wang 2006a]; RNA + H2O -> 3'-phosphomononucleotides + 3'-phosphooligonucleotides (substrate yeast RNA) [Pouckova 2007, Li 2007]; cyclic 2',3'-cytidine monophosphate + H2O -> 3'-CMP [Moosavi-Movahedi 2006, Moussaoui 2007]; pentacytidylic acid + H2O -> ? [Moussaoui 2007]; poly(C) + H2O -> 3'-CMP + 3'-phospho-oligo(C) [Moussaoui 2007]; cytidine 2',3'-cyclic monophosphate + H2O -> cytidine 3'-phosphate [Almarza 2009]; 6-carboxyfluorescein-dArUdAdA-6-carboxytetramethylrhodamine + H2O -> ? [Pecher 2009]; removal of RNA changes the structural stability of low mobility group nonhistone protein (LMG160), in the way that the molecule tends to become self-associated [Shahhoseini 2009]; RNA + H2O -> ? [Ghosh 2009]; poly(A)-poly(U) + H2O -> ? (the enzyme dimers degrade poly(A)-poly(U) dsRNA with an activity that increases with the increase of the oligomer's basicity) [Vottariello 2010]
Metals and ions in Bos taurus: Cu2+ (enhance interaction with substrate but lower stability) [Richards 1971]; Ni2+ [Richards 1971]; Zn2+ (enhance interaction with substrate but lower stability) [Richards 1971]; Cu2+ (crystal structure) [Balakrishnan 1997]; Ni2+ (binds the enzyme, crystal structure) [Balakrishnan 1997]
Activators (+) in Bos taurus: Chloroquine (at 0.13 mM) [Blackburn 1982]; NaCl [Weickmann 1981, Boix 1996]; sulfate (decreases the distance between the catalytic His residues and increases the globular compactness) [Moosavi-Movahedi 2006]; alkanediyl-alpha,omega-bis(hydroxyethyl methyl hexadecyl ammonium bromide) (the cationic gemini surfactants slightly activate and stabilize RNase A below their critical micelle concentrations at pH 5.0. The cationic gemini surfactant with the shorter spacer interacts more efficiently with RNase A than those with longer spacers, two-transition model, UV, circular dichorism and fluorescence spectroscopies, overview) [Amiri 2012]; butanediyl-1,4-bis(hydroxyethyl methyl hexadecyl ammonium bromide) [Amiri 2012]; hexanediyl-1,6-bis(hydroxyethyl methyl hexadecyl ammonium bromide) [Amiri 2012]; pentanediyl-1,5-bis(hydroxyethyl methyl hexadecyl ammonium bromide) [Amiri 2012]
Inhibitors (-) in Bos taurus: 2'(3')Nucleotides [Richards 1971]; 2'-Deoxynucleotides [Richards 1971]; 5-aminoethyluracil [Richards 1971]; 5-Nitrouracil [Richards 1971]; adenosine 5'-phosphate [Richards 1971, Blackburn 1982]; BeCl2 [Richards 1971]; Copolymer of glutamic acid and tyrosine [Richards 1971]; cytidine [Richards 1971, Blackburn 1982]; Hydrobenzoinphosphate [Richards 1971]; Mercury hematoporphyrin [Richards 1971]; oligonucleotides (e.g. ApUp) [Richards 1971]; penicillin [Richards 1971]; Phenylphosphate [Richards 1971]; PO43- [Richards 1971, Blackburn 1982]; Polyanions (natural and synthetic, free poly(A), poly(U)) [Richards 1971, Blackburn 1982, Boix 1996]; putrescine [Richards 1971]; vitamin B12 [Richards 1971]; folic acid (inhibitor when 2',3'-CMP is substrate not when RNA is substrate) [Blackburn 1982]; ribonuclease inhibitor (cytoplasmic) [Blackburn 1982]; spermine (at 0.13 mM: inhibition, at 0.02 M: activity towards cyclic substrates and poly(C) is activated, not towards poly(U)) [Blackburn 1982]; VO2+ (in complex with nucleotide monophosphate) [Blackburn 1982]; arsenite [Anfinsen 1961]; chloride [Anfinsen 1961]; Selenite [Anfinsen 1961]; cytidine-N3-oxide 2'-phosphate [Palmer 1984]; trichloroacetic acid (partially inactivates) [Sagar 1983]; NaCl [Weickmann 1981, Boix 1996]; ribonuclease inhibitor (forms a tight complex with RNase A) [Hofsteenge 1991, Neumann 1994]; ribonuclease inhibitor [Boix 1996, Klink 2000]; cytosolic ribonuclease inhibitor (with CpA as substrate, both isoenzymes are fully susceptible to inhibition) [Sorrentino 2000]; phosphate [Chatani 2001a]; (-)-epigallocatechin-3-gallate (noncompetitive) [Ghosh 2004]; green tea catechins (noncompetitive) [Ghosh 2004]; 3'-deoxy-3'-[4-(ethoxycarbonyl)piperidin-1-yl] uridine [Maiti 2006]; 3'-deoxy-3'-[4-carboxypiperidin-1-yl] uridine [Maiti 2006]; oligo(vinylsulfonic acid) (potent competitive inhibitor making nearly 8 favorable Coulombic interactions with the enzyme. Oligo(vinylsulfonic acid) is inexpensive and extremely stable. Accoringly oligo(vinylsulfonic acid) has the potential to be useful prophylactic in many chemical, biochemical, and biotechnical experiments involving RNA) [Smith 2003]; poly(vinylsulfonic acid) [Smith 2003]; poly(vinylsulfuric acid) [Smith 2003]; ribonuclease protein inhibitor (the native enzyme is an equilibrium mixture of two isomers, MxM and M=M. In the former the two subunits swap their N-terminal helices. In the reducing environment of the cytosol, isoform M=M dissociates into monomers, which are strongly inhibited by ribonuclease protein inhibitor, wheras isoform MxM remains as a non-covalent dimer which evades ribonuclease protein inhibitor) [Sica 2004]
Inhibitors (-) in Bos taurus: diethylpyrocarbonate (among the His residues of RNase A, His48 is not accessible to react with diethylpyrocarbonate) [Safarian 2003]; chitosan (molecular weight about 6 kDA, complex formation with enzyme due to establishment of 5-6 ion pairs) [Yakovlev 2007]; not inhibitory: monoglucosamine up to 2 mM [Yakovlev 2007]; ribonuclease inhibitor CPRI (scavenger of pancreatic-type ribonucleases, chemiluminescence assay to determine radical scavenging activities toward different reactive oxygen species (ROS) including superoxide anion, hydroxyl radical, lipid-derived radicals and singlet oxygen) [Wang 2006a]; 3-N-piperidine-4-carboxyl-3-deoxy-ara-uridine (binding of two inhibitor molecules in the central cavity of enzyme) [Leonidas 2006]; 5'-phospho-2'-deoxyuridine-3-diphosphate (P-5)-adenosine-3'-phosphate (i.e. pdUppA-3'-p, multi-ns molecular dynamics simulations of enzyme in complex with inhibitor) [Polydoridis 2007]; H2O2 [Johnson 2006]; ribonuclease inhibitor (extremely tight complex with bovine ribonuclease inhibitor, Kd value 0.69 fM. Kd value of complex with human ribonuclease inhibitor 0.34 fM) [Johnson 2006]; Pholiota nameko polysaccharide (linear mixed-type inhibition, noncompetitive inhibition is predominant over competitive inhibition) [Li 2007]; ribonuclease inhibitor (human placental ribonuclease inhibitor, characterization of its tryptophan residues in the complex with the enzyme. The complex formation results in a more heterogenous environment for both of the optically resolved residues W19 and W375. W19 moves slightly toward a more hydrophobic region, ant the environment of W375 becomes less solvent exposed) [Sardar 2006]; spermidine (RNA-binding enzyme activity is regulated through spermidine-induced changes in the charge and structure of the RNA substrate. Spermidine transiently stabilizes RNA sub-populations by binding both specifically and nonspecifically) [Skewis 2008]; thiocyanate (inactivation due to expansion of the enzyme surface and elongation of the catalytic center) [Moosavi-Movahedi 2006]; construction of enzyme dimer composed of monomeric units covalently linked by a single amide bond between the side-chains of residues K66 and E9 by incubation of a lyophilized preparation of enzyme under vacuum at 85°C. Dimer exhibits a twofold increase in activity over monomeric enzyme and is not inhibited by the cellular ribonuclease inhibitor protein [Simons 2007]; epicatechin (0.04 mM, 4.4% inhibition, noncompetitve, CD spectral analysis of complex with enzyme, preferred site of binding is around residues 34-39 with possible hydrogen bonding to K7 and R10) [Ghosh 2007]
Inhibitors (-) in Bos taurus: epicatechin gallate (0.04 mM, 12.7% inhibition, noncompetitve, CD spectral analysis of complex with enzyme, preferred site of binding is around residues 34-39 with possible hydrogen bonding to K7 and R10) [Ghosh 2007]; epigallocatechin (0.04 mM, 6.9% inhibition, noncompetitve, CD spectral analysis of complex with enzyme, preferred site of binding is around residues 34-39 with possible hydrogen bonding to K7 and R10) [Ghosh 2007]; epigallocatechin gallate (0.04 mM, 18.4% inhibition, noncompetitve, CD spectral analysis of complex with enzyme, preferred site of binding is around residues 34-39 with possible hydrogen bonding to K7 and R10) [Ghosh 2007]; uridine 5'-diphosphate (competitive inhibitor) [Tsirkone 2009]; uridine 5'-phosphate (competitive inhibitor) [Tsirkone 2009]; cytosolic ribonuclease inhibitor (protects cells against exogenous ribonucleases, variants of pancreatic ribonuclease that evade ribonuclease inhibitor are cytotoxic, molecular evolution of ribonuclease inhibitor suggests to be a means to enhance the cytotoxicity of mammalian ribonucleases) [Dickson 2009]; Urea (mechanism of inhibition, urea inhibits ribonuclease A competitively over a concentration range from 100 mM to 4.0 M, urea with its high dipolar moment is a competitive inhibitor and a very high concentration (more than 4.0 M) of it could denature the enzyme, beginning the interaction with the protein at the active center) [Almarza 2009]; 2',3'-dideoxy-3'-(gamma-aminobutyric acid)amino thymidine [Debnath 2009a]; 2',3'-dideoxy-3'-D-leucylamino thymidine [Debnath 2009a]; 2',3'-dideoxy-3'-glycylamino thymidine [Debnath 2009a]; 2',3'-dideoxy-3'-L-alanylamino thymidine [Debnath 2009a]; 2',3'-dideoxy-3'-L-histidinylamino thymidine [Debnath 2009a]; 2',3'-dideoxy-3'-L-leucylamino thymidine [Debnath 2009a]; 2',3'-dideoxy-3'-L-serinylamino thymidine (occupies the active site of ribonuclease A and preferential perturbs the pKa value of His-119 by its free amino group as found from 1H NMR studies, compounds with polar amino acid side chains such as Ser-aT, Tyr-aT and Trp-aT (except His-aT) are more efficient inhibitors compared to those having hydrophobic side chains) [Debnath 2009a]; 2',3'-dideoxy-3'-L-tryptophanylamino thymidine (compounds with polar amino acid side chains such as Ser-aT, Tyr-aT and Trp-aT (except His-aT) are more efficient inhibitors compared to those having hydrophobic side chains) [Debnath 2009a]; 2',3'-dideoxy-3'-L-tyrosylamino thymidine (compounds with polar amino acid side chains such as Ser-aT, Tyr-aT and Trp-aT (except His-aT) are more efficient inhibitors compared to those having hydrophobic side chains) [Debnath 2009a]
Inhibitors (-) in Bos taurus: 2',3'-dideoxy-3'-L-valinylamino thymidine [Debnath 2009a]; 4-[2-hydroxymethyl-5-(5-methyl-2,4-dioxo-3,4-dihydro-2H-pyrimidin-1-yl)-tetrahydro-furan-3-ylcarbamoyl]-butyric acid [Debnath 2009b]; agarose gel and precipitation assays show that the spacer length and the pKa of the carboxylic group have an important role in the inhibitory capacity [Debnath 2009b]; N-[2-hydroxymethyl-5-(5-methyl-2,4-dioxo-3,4-dihydro-2H-pyrimidin-1-yl)-tetrahydro-furan-3-yl]-malonamic acid [Debnath 2009b]; N-[2-hydroxymethyl-5-(5-methyl-2,4-dioxo-3,4-dihydro-2H-pyrimidin-1-yl)-tetrahydro-furan-3-yl]-oxalamic acid [Debnath 2009b]; N-[2-hydroxymethyl-5-(5-methyl-2,4-dioxo-3,4-dihydro-2H-pyrimidin-1-yl)-tetrahydro-furan-3-yl]-succinamic acid [Debnath 2009b]; ATP (5’-ATP binds with the adenine occupying the B2 subsite in the manner of an RNA substrate but with the gamma-phosphate at the P1 subsite, crystal structure of the complex with pancreatic ribonuclease A) [Holloway 2009]; NADP+ (crystal structure of the complex with pancreatic ribonuclease A) [Holloway 2009]; NADPH (crystal structure of the complex with pancreatic ribonuclease A) [Holloway 2009]; P1,P3-bis(5'-adenosyl) triphosphate (crystal structure of the complex with pancreatic ribonuclease A) [Holloway 2009]; Pyrophosphate (crystal structure of the complex with pancreatic ribonuclease A) [Holloway 2009]; 1-(2,5-dideoxy-5-pyrrolidin-1-yl-beta-L-erythro-pentofuranosyl)-5-methylpyrimidine-2,4(1H,3H)-dione [Samanta 2009]; 1-(5-deoxy-5-morpholin-4-yl-alpha-L-arabinofuranosyl)pyrimidine-2,4(1H,3H)-dione [Samanta 2009]; 1-(5-deoxy-5-piperidin-1-yl-alpha-L-arabinofuranosyl)pyrimidine-2,4(1H,3H)-dione [Samanta 2009]; 1-(5-deoxy-5-pyrrolidin-1-yl-alpha-L-arabinofuranosyl)pyrimidine-2,4(1H,3H)-dione [Samanta 2009]; 1-(5-deoxy-5-[4-(ethoxycarbonyl)piperidin-1-yl]-alpha-L-arabinofuranosyl)pyrimidine-2,4(1H,3H)-dione [Samanta 2009]; 5'-deoxy-5'-piperidin-1-ylthymidine [Samanta 2009]; aurintricarboxylic acid (alters the three-dimensional conformation, dissociation constant of ribonuclease A with aurintricarboxylic acid is 2.33 microM) [Ghosh 2009]; 3'-CMP (strong binding by the wild-type enzyme, reduced binding by enzyme mutants T17A and T82A, kinetics, overview) [Doucet 2011]; 3-amino-N-[2-hydroxymethyl-5-(5-methyl-2,4-dioxo-3,4-dihydro-2H-pyrimidin-1-yl)-tetrahydro-furan-3-yl]-succinamic acid [Debnath 2010]; 5'-carboxyadenosine [Debnath 2010]; 5'-carboxythymidine [Debnath 2010]; inhibitor synthesis, molecular docking to the enzyme, interaction of inhibitors with hydrogen bonding network formation between His12 and His119 of RNase A, overview [Debnath 2010]
Inhibitors (-) in Bos taurus: 1-(2,5-dideoxy-5-(4-carboxypiperidinyl)-beta-D-threo-pentofuranosyl)thymine [Samanta 2011]; 5'-deoxy-5'-N-(4-carboxypiperidinyl)thymidine [Samanta 2011]; 5'-deoxy-5'-N-(4-carboxypiperidinyl)uridine [Samanta 2011]; 5'-N-(4-carboxypiperidinyl)-2',3'-didehydro-3',5'-dideoxythymidine [Samanta 2011]; inhibitor synthesis, kinetics, and docking, overview [Samanta 2011]; 3'-CMP (natural product inhibitor, NMR binding analysis, overview) [Doucet 2010]; 3'-TMP (a competitive inhibitor analogue of the 3'-CMP and 3'-UMP natural product inhibitors, the enzyme shows very high affinty and strong binding with 3'-TMP. Binding of 3'-TMP is very similar to other natural and nonnatural pyrimidine ligands, so single nucleotide affinity is independent of the presence or absence of a 2'-hydroxyl on the ribose moiety of pyrimidines) [Doucet 2010]; 3'-UMP (natural product inhibitor, NMR binding analysis, overview) [Doucet 2010]; enzyme-inhibitor binding and interaction analysis, kinetics, overview [Doucet 2010]; RNase inhibitor (RNase A, like most monomeric RNases, is strongly bound and inactivated in mammalian cells by the RNase inhibitor) [Fiorini 2014]; RNasin (for investigating protein translocation in vitro, rough membrane vesicles of endoplasmic reticular origin from the pancreas of different livestock animals can be used as a valuable alternative to the dog source. Since the mRNA in the translation mixture is degraded by ribonucleases present in the membrane fraction, the membrane stocks were diluted in membrane buffer and pretreated with increasing amounts of the recombinant RNase inhibitor RNasin (Promega)) [Vermeire 2015]
Ki in Bos taurus: 5.5 mM for phosphate (F120G mutant, pH 5.5, 25°C) [Chatani 2001a]; 6.4 mM for phosphate (wild type enzyme, pH 5.5, 25°C) [Chatani 2001a]; 10 mM for phosphate (F120A mutant, pH 5.5, 25°C) [Chatani 2001a]; 10 mM for phosphate (F120L mutant, pH 5.5, 25°C) [Chatani 2001a]; 11 mM for phosphate (F120W mutant, pH 5.5, 25°C) [Chatani 2001a]; 0.00024 mM for ribonuclease inhibitor (G88R mutant, pH 6.0, 25ºC) [Klink 2000]; 0.00035 mM for ribonuclease inhibitor (C40A/G88R/C95A mutant, pH 6.0, 25ºC) [Klink 2000]; 0.00065 mM for ribonuclease inhibitor (A4C/G88R/V118C mutant, pH 6.0, 25ºC) [Klink 2000]; 0.00078 mM for ribonuclease inhibitor (C65A/C72A/G88R mutant, pH 6.0, 25ºC) [Klink 2000]; 0.0039 mM for ribonuclease inhibitor (A4C/C65A/C72A/G88R/V118C mutant, pH 6.0, 25ºC) [Klink 2000]; 0.08124 mM for (-)-epigallocatechin-3-gallate (pH 6.0) [Ghosh 2004]; 0.1063 mM for green tea catechins (pH 6.0) [Ghosh 2004]; 0.103 mM for 3'-deoxy-3'-[4-(ethoxycarbonyl)piperidin-1-yl] uridine [Maiti 2006]; 0.12 mM for 3'-deoxy-3'-[4-carboxypiperidin-1-yl] uridine [Maiti 2006]; 0.000000011 mM for oligo(vinylsulfonic acid) (without NaCl) [Smith 2003]; 0.0004 mM for oligo(vinylsulfonic acid) (pH 6.0, 0.1 M NaCl) [Smith 2003]; 0.00021 mM for chitosan (substrate poly(I)poly(C), pH 7.0, 25°C) [Yakovlev 2007]; 0.00022 mM for chitosan (substrate poly(C), pH 7.0, 25°C) [Yakovlev 2007]; 0.2999 mM for Pholiota nameko polysaccharide (Ki value, pH 7.0, 37°C) [Li 2007]; 0.545 mM for Pholiota nameko polysaccharide (alphaKi value, pH 7.0, 37°C) [Li 2007]; 0.65 mM for uridine 5'-diphosphate (binds to the active site of the enzyme by anchoring two molecules connected to each other by hydrogen bonds and van der Waals interactions) [Tsirkone 2009]; 4 mM for uridine 5'-phosphate (binds to the active site of the enzyme by anchoring two molecules connected to each other by hydrogen bonds and van der Waals interactions) [Tsirkone 2009]; 0.08 mM for 2',3'-dideoxy-3'-L-serinylamino thymidine [Debnath 2009a]; 0.451 mM for 2',3'-dideoxy-3'-L-tyrosylamino thymidine [Debnath 2009a]; 0.132 mM for N-[2-hydroxymethyl-5-(5-methyl-2,4-dioxo-3,4-dihydro-2H-pyrimidin-1-yl)-tetrahydro-furan-3-yl]-oxalamic acid [Debnath 2009b]; 0.38 mM for N-[2-hydroxymethyl-5-(5-methyl-2,4-dioxo-3,4-dihydro-2H-pyrimidin-1-yl)-tetrahydro-furan-3-yl]-malonamic acid [Debnath 2009b]; 0.918 mM for N-[2-hydroxymethyl-5-(5-methyl-2,4-dioxo-3,4-dihydro-2H-pyrimidin-1-yl)-tetrahydro-furan-3-yl]-succinamic acid [Debnath 2009b]; 0.077 mM for 1-(5-deoxy-5-[4-(ethoxycarbonyl)piperidin-1-yl]-alpha-L-arabinofuranosyl)pyrimidine-2,4(1H,3H)-dione [Samanta 2009]
Ki in Bos taurus: 0.172 mM for 1-(5-deoxy-5-piperidin-1-yl-alpha-L-arabinofuranosyl)pyrimidine-2,4(1H,3H)-dione [Samanta 2009]; 0.179 mM for 1-(5-deoxy-5-morpholin-4-yl-alpha-L-arabinofuranosyl)pyrimidine-2,4(1H,3H)-dione [Samanta 2009]; 0.203 mM for 1-(5-deoxy-5-pyrrolidin-1-yl-alpha-L-arabinofuranosyl)pyrimidine-2,4(1H,3H)-dione [Samanta 2009]; 0.396 mM for 5'-deoxy-5'-piperidin-1-ylthymidine [Samanta 2009]; 0.423 mM for 1-(2,5-dideoxy-5-pyrrolidin-1-yl-beta-L-erythro-pentofuranosyl)-5-methylpyrimidine-2,4(1H,3H)-dione [Samanta 2009]; 0.037 mM for 3-amino-N-[2-hydroxymethyl-5-(5-methyl-2,4-dioxo-3,4-dihydro-2H-pyrimidin-1-yl)-tetrahydro-furan-3-yl]-succinamic acid (pH 7.5, 25°C) [Debnath 2010]; 0.067 mM for 5'-carboxyadenosine (pH 7.5, 25°C) [Debnath 2010]; 0.193 mM for 5'-carboxythymidine (pH 7.5, 25°C) [Debnath 2010]; 0.075 mM for 5'-deoxy-5'-N-(4-carboxypiperidinyl)uridine (pH 7.5, 25°C) [Samanta 2011]; 0.162 mM for 5'-deoxy-5'-N-(4-carboxypiperidinyl)thymidine (pH 7.5, 25°C) [Samanta 2011]; 0.229 mM for 1-(2,5-dideoxy-5-(4-carboxypiperidinyl)-beta-D-threo-pentofuranosyl)thymine (pH 7.5, 25°C) [Samanta 2011]; 0.25 mM for 5'-N-(4-carboxypiperidinyl)-2',3'-didehydro-3',5'-dideoxythymidine (pH 7.5, 25°C) [Samanta 2011]
IC50 in Bos taurus: radical scavenging activities of CPRI indicated, measured by chemiluminescence, values shown, radical scavenging activities higher than those of tea polyphenols [Wang 2006a]; 0.042 mM for H2O2 (oxidative stability of complex with human ribonuclease inhibitor) [Johnson 2006]; 0.3 mM for H2O2 (oxidative stability of complex with bovine ribonuclease inhibitor) [Johnson 2006]

References:
[Pace 1990] Pace, C.N.; Laurents, D.V.; Thomson, J.A. pH Dependence of the urea and guanidine hydrochloride denaturation of ribonuclease A and ribonuclease T1 (1990), Biochemistry, 29, 2564-2572.
[Richards 1971] Richards, F.M.; Wyckoff, H.W. Bovine pancreatc ribonuclease (1971), The Enzymes, 3rd Ed. (Boyer, P. D. , ed. ), 4, 647-806.
[Blackburn 1982] Blackburn, P.; Moore, S. Pancreatic ribonuclease (1982), The Enzymes, 3rd Ed. (Boyer, P. D. , ed. ), 15, 317-433.
[Anfinsen 1961] Anfinsen, C.B.; White, F.H. The ribonucleases: occurence, structure and properties (1961), The Enzymes, 2nd Ed. (Boyer, P. D. ; Lardy, H. ; Myrbäck, K. , eds. ), 5, 95-122.
[Fink 1988] Fink, A.L.; Anderson, W.D.; Hattersley, J.E.; Lustig, B.S. The effect of methanol and temperature on the kinetics of refolding of ribonuclease A (1988), FEBS Lett., 236, 190-194.
[Corbishley 1984] Corbishley, T.P.; Johnson, P.J.; Williams, R. Serum ribonuclease (1984), Methods Enzym. Anal. , 3rd Ed. (Bergmeyer, H. U. , ed. ), 4, 134-143.
[Palmer 1984] Palmer, R.A.; Moss, D.S.; Haneef, I.; Borkakoti, N. An X-ray refinement study on the binding of ribonuclease-A to cytidine-N(3)-oxide 2'-phosphate (1984), Biochim. Biophys. Acta, 785, 81-88.
[Ahmad 1983] Ahmad, F. Free energy changes in ribonuclease A denaturation. Effect of urea, guanidine hydrochloride, and lithium salts (1983), J. Biol. Chem., 258, 11143-11146.
[Sagar 1983] Sagar, A.J.; Pandit, M.W. Denaturation studies on bovine pancreatic ribonuclease. Effect of trichloroacetic acid (1983), Biochim. Biophys. Acta, 743, 303-309.
[Lin 1983] Lin, L.N.; Brandts, J.F. Mechanism for the unfolding and refolding of ribonuclease A. Simulations using a simple model with no structural intermediates (1983), Biochemistry, 22, 573-580.
[Ahmad 1979] Ahmad, F.; Bigelow, C.C. The denaturation of ribonuclease A by combinations of urea and salt denaturants (1979), J. Mol. Biol., 131, 607-617.
[Matheson 1979] Matheson, R.R.; Scheraga, H.A. Steps in the pathway of the thermal unfolding of ribonuclease A. A nonspecific photochemical surface-labeling study (1979), Biochemistry, 18, 2437-2445.
[Leone 1977] Leone, E.; D'Alessio, G.; Biochem. Soc. Trans. 5, 466-470 (1977) Structure and properties of seminal ribonuclease
[Weickmann 1981] Weickmann, J.L.; Elson, M.; Glitz, D.G. Purification and characterization of human pancreatic ribonuclease (1981), Biochemistry, 20, 1272-1278.
[Moore 1973] Moore, S.; Stein, W.H. Chemical structures of pancreatic ribonuclease and deoxyribonuclease (1973), Science, 180, 458-464.
[Beintema 1973] Beintema, J.J.; Campagne, R.N.; Gruber, M. Rat pancreatic ribonuclease. I. Isolation and properties (1973), Biochim. Biophys. Acta, 310, 148-160.
[Pittz 1971] Pittz, E.P.; Bello, J. Studies on bovine pancreatic ribonuclease A and model compounds in aqueous 2-methyl-2,4-pentanediol. I. Amino acid solubility, thermal reversibility of ribonuclease A, and preferential hydration of ribonuclease A crystals (1971), Arch. Biochem. Biophys., 146, 513-524.
[Gerlsma 1976] Gerlsma, S.Y.; Stuur, E.R. The effects from combining urea and an alcohol on the heat-induced reversible denaturation of ribonuclease (1976), Int. J. Pept. Protein Res., 8, 3-12.
[Bond 1990] Bond, M.D.; Vallee, B.L.; Biochemistry 29, 3341-3349 (1990) Replacement of residues 8-22 of angiogenin with 7-21 of RNase A selectively affects protein synthesis inhibition and angiogenesis
[Hofsteenge 1991] Hofsteenge, J.; Servis, C.; Stone, S.R. Studies on the interaction of ribonuclease inhibitor with pancreatic ribonuclease involving differential labeling of cysteinyl residues (1991), J. Biol. Chem., 266, 24198-24204.
[Neumann 1994] Neumann, U.; Hofsteenge, J. Interaction of semisynthetic variants of RNase A with ribonuclease inhibitor (1994), Protein Sci., 3, 248-256.
[Boix 1996] Boix, E.; Wu, Y.; Vasandani, V.M.; Saxena, S.K.; Ardelt, W.; Ladner, J.; Youle, R.J. Role of the N terminus in RNase A homologues: differences in catalytic activity, ribonuclease inhibitor interaction and cytotoxicity (1996), J. Mol. Biol., 257, 992-1007.
[Balakrishnan 1997] Balakrishnan, R.; Ramasubbu, N.; Varughese, K.I.; Parthasarathy, R. Crystal structures of the copper and nickel complexes of RNase A: metal-induced interprotein interactions and identification of a novel copper binding motif (1997), Proc. Natl. Acad. Sci. USA, 94, 9620-9625.
[Korn 2000] Korn, K.; Foerster, H.H.; Hahn, U. Phage display of RNase A and an improved method for purification of phages displaying RNases (2000), Biol. Chem., 381, 179-181.
[Fujii 2000] Fujii, T.; Doi, Y.; Ueno, H.; Hayashi, R. Effect of mutagenic replacement of the carboxyl terminal amino acid, val124, on the properties and regeneration of bovine pancreatic ribonuclease A (2000), J. Biochem., 127, 877-881.
[Kadonosono 2003] Kadonosono, T.; Chatani, E.; Hayashi, R.; Moriyama, H.; Ueki, T. Minimization of cavity size ensures protein stability and folding: structures of Phe46-replaced bovine pancreatic RNase A (2003), Biochemistry, 42, 10651-10658.
[Chatani 2000] Chatani, E.; Tanimizu, N.; Ueno, H.; Hayashi, R. Expression of soluble bovine pancreatic ribonuclease A in Pichia pastoris and its purification and characterization (2000), Biosci. Biotechnol. Biochem., 64, 2437-2444.
[Sorrentino 2000] Sorrentino, S.; Barone, R.; Bucci, E.; Gotte, G.; Russo, N.; Libonati, M.; D'Alessio, G.; FEBS Lett. 466, 35-39 (2000) The two dimeric forms of RNase A
[Chatani 2001a] Chatani, E.; Tanimizu, N.; Ueno, H.; Hayashi, R. Structural and functional changes in bovine pancreatic ribonuclease A by the replacement of Phe120 with other hydrophobic residues (2001), J. Biochem., 129, 917-922.
[Fujii 2002] Fujii, T.; Ueno, H.; Hayashi, R. Significance of the four carboxyl terminal amino acid residues of bovine pancreatic ribonuclease A for structural folding (2002), J. Biochem., 131, 193-200.
[Klink 2000] Klink, T.A.; Raines, R.T. Conformational stability is a determinant of ribonuclease A cytotoxicity (2000), J. Biol. Chem., 275, 17463-17467.
[Tanimizu 2002] Tanimizu, N.; Ueno, H.; Hayashi, R. Replacement of His12 or His119 of bovine pancreatic ribonuclease A with acidic amino acid residues for the modification of activity and stability (2002), J. Biosci. Bioeng., 94, 39-44.
[Safarian 2000] Safarian, S.; Moosavi-Movahedi, A.A. Binding patterns and kinetics of RNase A interaction with RNA (2000), J. Protein Chem., 19, 335-344.
[Ghosh 2004] Ghosh, K.S.; Maiti, T.K.; Dasgupta, S. Green tea polyphenols as inhibitors of ribonuclease A (2004), Biochem. Biophys. Res. Commun., 325, 807-811.
[Libonati 2004] Libonati, M.; Gotte, G. Oligomerization of bovine ribonuclease A: structural and functional features of its multimers (2004), Biochem. J., 380, 311-327.
[Maiti 2006] Maiti, T.K.; Soumya, D.; Dasgupta, S.; Pathak, T. 3'-N-Alkylamino-3'-deoxy-ara-uridines: a new class of potential inhibitors of ribonuclease A and angiogenin (2006), Bioorg. Med. Chem., 14, 1221-1228.
[Smith 2003] Smith, B.D.; Soellner, M.B.; Raines, R.T. Potent inhibition of ribonuclease A by oligo(vinylsulfonic acid) (2003), J. Biol. Chem., 278, 20934-20938.
[Sica 2004] Sica, F.; Di Fiore, A.; Merlino, A.; Mazzarella, L. Structure and stability of the non-covalent swapped dimer of bovine seminal ribonuclease: an enzyme tailored to evade ribonuclease protein inhibitor (2004), J. Biol. Chem., 279, 36753-36760.
[Safarian 2003] Safarian, S.; Moosavi-Movahedi, A.A.; Hosseinkhani, S.; Xia, Z.; Habibi-Rezaei, M.; Hosseini, G.; Sorenson, C.; Sheibani, N. The structural and functional studies of His119 and His12 in RNase A via chemical modification (2003), J. Protein Chem., 22, 643-654.
[Yakovlev 2007] Yakovlev, G.I.; Mitkevich, V.A.; Struminskaya, N.K.; Varlamov, V.P.; Makarov, A.A. Low molecular weight chitosan is an efficient inhibitor of ribonucleases (2007), Biochem. Biophys. Res. Commun., 357, 584-588.
[Wang 2006a] Wang, S.; Li, H. Radical scavenging activity of ribonuclease inhibitor from cow placenta (2006), Biochemistry (Moscow), 71, 520-524.
[Pouckova 2007] Pouckova, P.; Morbio, M.; Vottariello, F.; Laurents, D.V.; Matousek, J.; Soucek, J.; Gotte, G.; Donadelli, M.; Costanzo, C.; Libonati, M. Cytotoxicity of polyspermine-ribonuclease A and polyspermine-dimeric ribonuclease A (2007), Bioconjug. Chem., 18, 1946-1955.
[Leonidas 2006] Leonidas, D.D.; Maiti, T.K.; Samanta, A.; Dasgupta, S.; Pathak, T.; Zographos, S.E.; Oikonomakos, N.G. The binding of 3-N-piperidine-4-carboxyl-3-deoxy-ara-uridine to ribonuclease A in the crystal (2006), Bioorg. Med. Chem., 14, 6055-6064.
[Polydoridis 2007] Polydoridis, S.; Leonidas, D.D.; Oikonomakos, N.G.; Archontis, G. Recognition of ribonuclease a by 3-5-pyrophosphate-linked dinucleotide inhibitors: a molecular dynamics/continuum electrostatics analysis (2007), Biophys. J., 92, 1659-1672.
[Johnson 2006] Johnson, R.J.; Lin, S.R.; Raines, R.T. A ribonuclease zymogen activated by the NS3 protease of the hepatitis C virus (2006), FEBS J., 273, 5457-5465.
[Li 2007] Li, H.; Wang, S. Kinetics of inhibition of ribonuclease A by Pholiota Nameko polysaccharide (2007), Int. J. Biol. Macromol., 40, 134-138.
[Anissimova 2006] Anissimova, M.V.; Baek, W.O.; Varlamov, V.P.; Mrabet, N.T.; Vijayalakshmi, M.A. Natural and chemically induced oligomeric ribonucleases: structural study by immobilized metal ion affinity electrophoresis and their functional relationship (2006), J. Mol. Recognit., 19, 287-298.
[Sardar 2006] Sardar, P.S.; Maity, S.S.; Ghosh, S.; Chatterjee, J.; Maiti, T.K.; Dasgupta, S. Characterization of the tryptophan residues of human placental ribonuclease inhibitor and its complex with bovine pancreatic ribonuclease A by steady-state and time-resolved emission spectroscopy (2006), J. Phys. Chem. B, 110, 21349-21356.
[Skewis 2008] Skewis, L.R.; Reinhard, B.M. Spermidine modulated ribonuclease activity probed by RNA plasmon rulers (2008), Nano Lett., 8, 214-220.
[Moosavi-Movahedi 2006] Moosavi-Movahedi, A.A.; Gharanfoli, M.; Jalili, S.; Ahmad, F.; Chamani, J.; Hakimelahi, G.H.; Sadeghi, M.; Amani, M.; Saboury, A.A. The correlation of RNase A enzymatic activity with the changes in the distance between Nepsilon2-His12 and N delta1-His119 upon addition of stabilizing and destabilizing salts (2006), Protein J., 25, 117-125.
[Moussaoui 2007] Moussaoui, M.; Cuchillo, C.M.; Nogues, M.V. A phosphate-binding subsite in bovine pancreatic ribonuclease A can be converted into a very efficient catalytic site (2007), Protein Sci., 16, 99-109.
[Simons 2007] Simons, B.L.; Kaplan, H.; Fournier, S.M.; Cyr, T.; Hefford, M.A. A novel cross-linked RNase A dimer with enhanced enzymatic properties (2007), Proteins, 66, 183-195.
[Ghosh 2007] Ghosh, K.S.; Maiti, T.K.; Debnath, J.; Dasgupta, S. Inhibition of ribonuclease A by polyphenols present in green tea (2007), Proteins, 69, 566-580.
[Tsirkone 2009] Tsirkone, V.G.; Dossi, K.; Drakou, C.; Zographos, S.E.; Kontou, M.; Leonidas, D.D. Inhibitor design for ribonuclease A: the binding of two 5-phosphate uridine analogues (2009), Acta Crystallogr. Sect. F, 65, 671-677.
[Dickson 2009] Dickson, K.A.; Raines, R.T. Silencing an inhibitor unleashes a cytotoxic enzyme (2009), Biochemistry, 48, 5051-5053.
[Almarza 2009] Almarza, J.; Rincon, L.; Bahsas, A.; Brito, F. Molecular mechanism for the denaturation of proteins by urea (2009), Biochemistry, 48, 7608-7613.
[Debnath 2009a] Debnath, J.; Dasgupta, S.; Pathak, T. Nucleoside-amino acid conjugates: An alternative route to the design of ribonuclease A inhibitors (2009), Bioorg. Med. Chem., 17, 4921-4927.
[Debnath 2009b] Debnath, J.; Dasgupta, S.; Pathak, T. Inhibition of ribonuclease A by nucleoside-dibasic acid conjugates (2009), Bioorg. Med. Chem., 17, 6491-6495.
[Pecher 2009] Pecher, P.; Arnold, U. The effect of additional disulfide bonds on the stability and folding of ribonuclease A (2009), Biophys. Chem., 141, 21-28.
[Holloway 2009] Holloway, D.E.; Chavali, G.B.; Leonidas, D.D.; Baker, M.D.; Acharya, K.R. Influence of naturally-occurring 5’-pyrophosphate-linked substituents on the binding of adenylic inhibitors to ribonuclease a: an X-ray crystallographic study (2009), Biopolymers, 91, 995-1008.
[Samanta 2009] Samanta, A.; Leonidas, D.D.; Dasgupta, S.; Pathak, T.; Zographos, S.E.; Oikonomakos, N.G. Morpholino, piperidino, and pyrrolidino derivatives of pyrimidine nucleosides as inhibitors of ribonuclease A: synthesis, biochemical, and crystallographic evaluation (2009), J. Med. Chem., 52, 932-942.
[Shahhoseini 2009] Shahhoseini, M.; Rabbani Chadegani, A.; Abdosamadi, S. Evidence for the structural stability of ribonucleoprotein LMG(160) under ribonuclease-A treatment (2009), Mol. Cell. Biochem., 321, 65-72.
[Ghosh 2009] Ghosh, U.; Giri, K.; Bhattacharyya, N.P. Interaction of aurintricarboxylic acid (ATA) with four nucleic acid binding proteins DNase I, RNase A, reverse transcriptase and Taq polymerase (2009), Spectrochim. Acta A. Mol. Biomol. Spectrosc., 74, 1145-1151.
[Doucet 2011] Doucet, N.; Khirich, G.; Kovrigin, E.L.; Loria, J.P. Alteration of hydrogen bonding in the vicinity of histidine 48 disrupts millisecond motions in RNase A (2011), Biochemistry, 50, 1723-1730.
[Vottariello 2010] Vottariello, F.; Costanzo, C.; Gotte, G.; Libonati, M. Zero-length dimers of ribonuclease A: further characterization and no evidence of cytotoxicity (2010), Bioconjug. Chem., 21, 635-645.
[Debnath 2010] Debnath, J.; Dasgupta, S.; Pathak, T. Comparative inhibitory activity of 3- and 5-functionalized nucleosides on ribonuclease A (2010), Bioorg. Med. Chem., 18, 8257-8263.
[Samanta 2011] Samanta, A.; Dasgupta, S.; Pathak, T. 5'-modified pyrimidine nucleosides as inhibitors of ribonuclease A (2011), Bioorg. Med. Chem., 19, 2478-2484.
[Doucet 2010] Doucet, N.; Jayasundera, T.; Simonovic, M.; Loria, J. The crystal structure of ribonuclease a in complex with thymidine-3'-monophosphate provides further insight into ligand binding (2010), Proteins, 78, 2459-2468.
[Fiorini 2014] Fiorini, C.; Gotte, G.; Donnarumma, F.; Picone, D.; Donadelli, M. Bovine seminal ribonuclease triggers Beclin1-mediated autophagic cell death in pancreatic cancer cells (2014), Biochim. Biophys. Acta, 1843, 976-984.
[Amiri 2012] Amiri, R.; Bordbar, A.K.; Laurents, D.V.; Khosropour, A.R.; Mohammadpoor-Baltork, I. Thermal stability and enzymatic activity of RNase A in the presence of cationic gemini surfactants (2012), Int. J. Biol. Macromol., 50, 1151-1157.
[Vermeire 2015] Vermeire, K.; Allan, S.; Provinciael, B.; Hartmann, E.; Kalies, K.U. Ribonuclease-neutralized pancreatic microsomal membranes from livestock for in vitro co-translational protein translocation (2015), Anal. Biochem., 484, 102-104 .